A glycan

[Properties]
- Mass: 162.1 (Asn)
- Composition: (Gal)1 (Asn)1

Name of this glycan: (Gal)1 (Asn)1
KEGG glycan G12499

[Cross-references]
- CCSD
- GlyTouCan: G65889KE
